MNXR165536: hyaluronan synthase

Reaction: N-acetyl-beta-D-glucosaminyl-(1->4)-[hyaluronan](n) (MNXM1088813) + UDP-alpha-D-glucuronate (MNXM1104890) = [hyaluronan](n+1) (MNXM1088814) + UDP (MNXM1102128)
Not balanced or not checked.
Compounds:
- N-acetyl-beta-D-glucosaminyl-(1->4)-[hyaluronan](n) (MNXM1088813; rheaP:12585)
- UDP-alpha-D-glucuronate (MNXM1104890; chebi:58052), C15H19N2O18P2, charge -3, SMILES O=C1C=CN([C@@H]2O[C@H](COP(=O)([O-])OP(=O)([O-])O[C@H]3O[C@H](C(=O)[O-])[C@@H](O)[C@H](O)[C@H]3O)[C@@H](O)[C@H]2O)C(=O)N1
- [hyaluronan](n+1) (MNXM1088814; rheaP:12587)
- UDP (MNXM1102128; chebi:58223), C9H11N2O12P2, charge -3, SMILES O=C1C=CN([C@@H]2O[C@H](COP(=O)([O-])OP(=O)([O-])[O-])[C@@H](O)[C@H]2O)C(=O)N1
EC numbers: 2.4.1.212 (hyaluronan synthase)

The same reaction in each source database:
- Rhea 12528: N-acetyl-beta-D-glucosaminyl-(1->4)-[hyaluronan](n) + UDP-alpha-D-glucuronate = [hyaluronan](n+1) + UDP + H(+)
